Hydrolyzable Tannins
Aphis gossypii, Comparative Toxicogenomics Database, MeSH D047348

Hydrolyzable Tannins binds to protein:
- GSTS1, GSTS2 (PMID 25512683)
